9-arabinofuranosylguanine
Mus musculus, Comparative Toxicogenomics Database, MeSH C028771

Effects on cell and tissue processes:
- 9-arabinofuranosylguanine results in increased apoptotic DNA fragmentation, in Thymocytes, Cells, Cultured (PMID 1282508, 7686540)
